# 3-Hydroxybenzo[a]pyrene
KEGG compound C14461

[Properties]
* Formula: C20H12O
* Exact mass: 268.0888
* Mol weight: 268.3087

[Cross-references]
* CAS: 13345-21-6
* PubChem: 17395461
* ChEBI: 34337
* PDB-CCD: 8SK[PDBj]
* NIKKAJI: J2.737E
